Relations of Homo sapiens PRDX6 in Recon X, through Pathway Commons
These relations were computed from reaction records, so a cited paper may support only one of the underlying steps.

PRDX6 catalyses a step that follows the step catalysed by AOC1 [PMID 2051998, 3111885, 8920635, 9119395, 9131641, 9164836 and 12 more]; AOC2 [PMID 4156831, 8255365, 8920635, 9164836, 9653080, 9665099 and 10 more]; AOC3 [PMID 2051998, 3111885, 4156831, 7040832, 8255365, 8920635 and 21 more]; AOX1 [PMID 807573, 3457020, 6380540, 8428933, 9164836, 9665099 and 9 more]; AQP9 [PMID 9733774, 10600166, 12096044, 16126913]; ARG1 [PMID 1008818, 10600166]; CLTRN [PMID 10753880, 15632147, 18195088, 18400692, 19184091, 19657969]; DHFR [PMID 9164836, 9665099, 10600166, 10753880, 11013238, 11569919 and 1 more]; DUOX1 [PMID 9164836, 9665099, 10600166, 10753880, 11013238, 15677770 and 1 more]; DUOX2 [PMID 9164836, 9665099, 10600166, 10753880, 11013238, 15677770 and 1 more]; GPX2 [PMID 9164836, 9665099, 10600166, 10753880, 11013238, 15802613 and 2 more]; GPX4 [PMID 9164836, 9665099, 10600166, 10753880, 11013238, 15802613 and 2 more]; HMGCS1 [PMID 1643670, 8343533, 9164836, 9665099, 10600166, 10753880 and 4 more]; HMGCS2 [PMID 1643670, 8343533, 9164836, 9665099, 10600166, 10753880 and 4 more]; MAOA [PMID 807573, 2764901, 3457020, 4156831, 4398930, 6408492 and 22 more]; MAOB [PMID 807573, 3457020, 4016087, 4156831, 6788990, 8255365 and 19 more]; MPO [PMID 9164836, 9450756, 9665099, 10753880, 11013238]; MPST [PMID 4828222, 9665099, 11013238]; PNPO [PMID 807573, 3457020, 6380540, 8428933, 9164836, 9665099 and 8 more]; RRM1 [PMID 1324004, 2206910, 10753880, 12719981, 15166008, 16956961 and 2 more]; RRM2 [PMID 1324004, 2206910, 10753880, 12719981, 15166008, 16956961 and 2 more]; RRM2B [PMID 1324004, 2206910, 10753880, 12719981, 15166008, 16956961 and 2 more]; SLC12A1 [PMID 7629105, 8640224, 10617769, 10753880, 12657561, 12739168]; SLC12A3 [PMID 8528245, 8670281, 8812482, 10753880, 12739168]; SLC12A4 [PMID 8663127, 10187864, 10347194, 10600773, 10753880, 12657561 and 2 more].
PRDX6 catalyses a step that follows the step catalysed by SLC12A5 [PMID 8663127, 10187864, 10347194, 10600773, 10753880, 12657561 and 2 more]; SLC12A6 [PMID 8663127, 10187864, 10347194, 10600773, 10753880, 12657561 and 2 more]; SLC12A7 [PMID 8663127, 10187864, 10347194, 10600773, 10753880, 12657561 and 2 more]; SLC14A2 [PMID 2490366, 8063771, 8559252, 8806637, 9341168, 10600166 and 6 more]; SLC22A2 [PMID 9164836, 12883891]; SLC22A3 [PMID 9164836, 12883891]; SLC25A10 [PMID 4441366, 11013238, 14598172]; SLC26A4 [PMID 10753880, 12759755]; SLC4A1 [PMID 10753880, 11302728, 12027221, 14722772]; SLC4A10 [PMID 10753880, 14722772]; SLC4A2 [PMID 10753880, 11302728, 12027221, 14722772]; SLC4A8 [PMID 10753880, 14722772]; SLC4A9 [PMID 10753880, 11302728, 12027221, 14722772]; SLC5A1 [PMID 2490366, 8063771, 8559252, 8806637, 9341168, 10600166 and 6 more]; SLC5A5 [PMID 2490366, 8063771, 8559252, 8806637, 9341168, 10600166 and 6 more]; SLC6A14 [PMID 10753880, 18195088]; SLC6A2 [PMID 9164836, 12719981]; SLC6A20 [PMID 10753880, 15632147, 18195088, 18400692, 19184091, 19657969]; SLC6A3 [PMID 9164836, 12719981]; SLC6A5 [PMID 10753880, 12719981]; SLC6A6 [PMID 1324004, 2206910, 10753880, 12719981, 15166008, 16956961 and 2 more]; SLC7A9 [PMID 10753880, 12811560]; SOD1 [PMID 807573, 1332049, 1904126, 3457020, 3532102, 3889846 and 14 more].
PRDX6 catalyses a step that precedes the step catalysed by ABTB2 [PMID 1657986, 9164836, 9665099, 10600166, 10753880, 11013238 and 1 more]; AOC1 [PMID 8920635, 9164836, 9653080, 15035803]; AOC2 [PMID 8920635, 9164836, 9653080, 15035803]; AOC3 [PMID 8920635, 9164836, 9653080, 15035803]; AQP9 [PMID 9733774, 10600166, 12096044, 16126913]; CAT [PMID 1657986, 9164836, 9665099, 10600166, 10753880, 11013238 and 1 more]; COMT [PMID 1847521, 9164836]; DBH [PMID 9164836]; DHFR [PMID 9164836, 9665099, 10600166, 10753880, 11013238, 11569919 and 1 more]; EPX [PMID 9164836, 9665099, 10464338, 10600166, 10753880, 11013238]; GPX2 [PMID 9164836, 9665099, 10600166, 10753880, 11013238, 15802613 and 2 more]; GPX4 [PMID 9164836, 9665099, 10600166, 10753880, 11013238, 15802613 and 2 more]; HMGCS1 [PMID 1643670, 8343533, 9164836, 9665099, 10600166, 10753880 and 4 more]; HMGCS2 [PMID 1643670, 8343533, 9164836, 9665099, 10600166, 10753880 and 4 more]; MAOA [PMID 8920635, 9164836, 9653080, 15035803]; MAOB [PMID 8920635, 9164836, 9653080, 15035803]; MOXD1 [PMID 9164836]; MPO [PMID 9164836, 9450756, 9665099, 10753880, 10777476, 11013238 and 1 more]; PNPO [PMID 6380540, 9164836, 9665099, 10600166, 10753880, 11013238 and 1 more]; SLC12A1 [PMID 7629105, 8640224, 10617769, 10753880, 12657561, 12739168]; SLC12A4 [PMID 8663127, 10187864, 10347194, 10600773, 10753880, 12657561 and 2 more]; SLC12A5 [PMID 8663127, 10187864, 10347194, 10600773, 10753880, 12657561 and 2 more]; SLC12A6 [PMID 8663127, 10187864, 10347194, 10600773, 10753880, 12657561 and 2 more]; SLC12A7 [PMID 8663127, 10187864, 10347194, 10600773, 10753880, 12657561 and 2 more]; SLC14A2 [PMID 2490366, 8063771, 8559252, 8806637, 9341168, 10600166 and 6 more].
PRDX6 catalyses a step that precedes the step catalysed by SLC18A2 [PMID 9164836, 12827358, 15383652]; SLC22A2 [PMID 9164836, 12883891]; SLC22A3 [PMID 9164836, 12883891]; SLC25A10 [PMID 4441366, 11013238, 14598172]; SLC4A1 [PMID 10753880, 11302728, 12027221, 14722772]; SLC4A10 [PMID 10753880, 14722772]; SLC4A2 [PMID 10753880, 11302728, 12027221, 14722772]; SLC4A8 [PMID 10753880, 14722772]; SLC4A9 [PMID 10753880, 11302728, 12027221, 14722772]; SLC5A1 [PMID 2490366, 8063771, 8559252, 8806637, 9341168, 10600166 and 6 more]; SLC5A5 [PMID 2490366, 8063771, 8559252, 8806637, 9341168, 10600166 and 6 more]; SLC6A2 [PMID 9164836, 12719981]; SLC6A3 [PMID 9164836, 12719981]; SLC6A5 [PMID 10753880, 12719981]; SLC7A9 [PMID 10753880, 12811560]; SULT1A2 [PMID 9164836, 11535246, 15293241]; SUOX [PMID 11013238, 14729666].
PRDX6 controls consumption of 7,9-dihydro-1H-purine-2,6,8(3H)-trione [PMID 10600166]; alloxan [PMID 10600166]; chloride [PMID 10753880]; cyanate [PMID 11013238]; dopaminium(1+) [PMID 9164836]; dopaminoquinone [PMID 9164836]; hydrogen peroxide [PMID 807573, 3457020, 8428933, 9164836, 9665099, 10600166 and 6 more]; hydrogensulfite [PMID 11013238]; hypochlorous acid [PMID 9450756, 10753880]; hypothiocyanous acid [PMID 9665099, 11013238]; nitrite [PMID 9450756]; nitryl chloride [PMID 9450756]; thiocyanate [PMID 9665099, 11013238]; urea [PMID 10600166].
PRDX6 controls production of 7,9-dihydro-1H-purine-2,6,8(3H)-trione [PMID 10600166]; alloxan [PMID 10600166]; chloride [PMID 10753880]; cyanate [PMID 11013238]; dopaminium(1+) [PMID 9164836]; dopaminoquinone [PMID 9164836]; hydrogen peroxide [PMID 9164836, 9665099, 10600166, 10753880, 11013238]; hydrogensulfite [PMID 11013238]; hypochlorous acid [PMID 9450756, 10753880]; hypothiocyanous acid [PMID 9665099, 11013238]; nitrite [PMID 9450756]; nitryl chloride [PMID 9450756]; thiocyanate [PMID 9665099, 11013238]; urea [PMID 10600166].